Relations of Homo sapiens RTN2 in Comparative Toxicogenomics Database, through Pathway Commons
This database curates links between chemicals and genes. Its gene-to-gene pairs are inferred by rule, often only because both genes are linked to the same chemical, so the cited papers may not show a direct effect.

RTN2 has its expression controlled by INS [PMID 28628672]; NOG [PMID 27188386].
RTN2 is affected by 17beta-estradiol [PMID 19484750, 31614463, 32145629]; 3-isobutyl-1-methyl-7H-xanthine [PMID 28628672]; BKM120 [PMID 36139627]; CGP 52608 [PMID 28238834]; N-Nitrosopyrrolidine [PMID 32234424]; Resveratrol [PMID 23557933]; aldehyde [PMID 25014914]; all-trans-retinoic acid [PMID 33167477]; aristolochic acid A [PMID 33212167]; benzo[a]pyrene [PMID 27901495, 32234424]; bisphenol F [PMID 28628672]; butanal [PMID 26079696]; calcitriol [PMID 21592394]; cisplatin [PMID 27392435]; copper(II) sulfate [PMID 19549813]; coumestrol [PMID 19167446]; deguelin [PMID 33512557]; dexamethasone [PMID 28628672]; dorsomorphin [PMID 27188386]; gallic acid [PMID 34408198]; indometacin [PMID 28628672]; nickel atom [PMID 25583101]; paracetamol [PMID 29067470]; pentanal [PMID 26079696]; picoxystrobin [PMID 33512557].
RTN2 is affected by propanal [PMID 26079696]; silicon dioxide [PMID 25895662]; sotorasib [PMID 36139627]; sulforaphane [PMID 31838189]; temozolomide [PMID 31758290]; testosterone [PMID 21592394]; trametinib [PMID 36139627]; trichostatin A [PMID 24935251]; valproic acid [PMID 21427059, 23179753, 25979313, 26272509, 27188386, 29154799].
RTN2 is in a complex with RORA.